# LHCGR-TSHR complex

Organism: Homo sapiens
Source: CORUM
Cell line: HEK 293T cells
Purification: bioluminescence resonance energy transfer
Reference: PMID 15889138

Subunits (2):
- TSHR (thyroid stimulating hormone receptor): Thyrotropin receptor
- LHCGR (luteinizing hormone/choriogonadotropin receptor): Lutropin-choriogonadotropic hormone receptor

Functions: G protein-coupled receptor signaling pathway; thyroid-stimulating hormone signaling pathway; luteinizing hormone signaling pathway
